SP9 (Sp9 transcription factor)
Homo sapiens, CollecTRI2

Regulator class: DNA-binding transcription factor
Content: signed links from curated resources and from text mining of abstracts (ExTRI2); counts in brackets are statements of an increase or a decrease

Activated targets (7):
- GPR6 (G protein-coupled receptor 6): ExTRI2; PMID 27452460
- PROKR2 (prokineticin receptor 2): ExTRI2; PMID 28981617
- SIX3 (SIX homeobox 3): ExTRI2 (2 up, 0 down); PMID 29967281, 34014554
- P2RY1 (purinergic receptor P2Y1): ExTRI2; PMID 27452460
- ADORA2A (adenosine A2a receptor): ExTRI2; PMID 27452460
- GRIK3 (glutamate ionotropic receptor kainate type subunit 3): ExTRI2; PMID 27452460
- TSHZ1 (teashirt zinc finger homeobox 1): ExTRI2; PMID 28981617

Repressed targets (5):
- MIR34A (microRNA 34a): ExTRI2; PMID 31532130
- FOS (Fos proto-oncogene, AP-1 transcription factor subunit): ExTRI2; PMID 24757373
- TP53 (tumor protein p53): ExTRI2; PMID 31532130
- SST (somatostatin): ExTRI2; PMID 29878134
- PPARGC1A (PPARG coactivator 1 alpha): ExTRI2; PMID 37076179

Targets with no sign in the literature, given a positive sign by the database's default rules (11):
- ACKR3 (atypical chemokine receptor 3): ExTRI2; PMID 29878134
- ARX (aristaless related homeobox): ExTRI2; PMID 29878134
- EPHA3 (EPH receptor A3): ExTRI2; PMID 31001083, 29878134
- IL10RB (interleukin 10 receptor subunit beta): ExTRI2; PMID 35811529
- LHX6 (LIM homeobox 6): ExTRI2; PMID 29878134
- LHX8 (LIM homeobox 8): ExTRI2; PMID 29878134
- NKX2-1 (NK2 homeobox 1): ExTRI2; PMID 29878134
- PPP2R2C (protein phosphatase 2 regulatory subunit Bgamma): ExTRI2; PMID 31001083
- RASGEF1B (RasGEF domain family member 1B): ExTRI2; PMID 31001083
- ST18 (ST18 C2H2C-type zinc finger transcription factor): ExTRI2; PMID 29878134
- ZEB2 (zinc finger E-box binding homeobox 2): ExTRI2; PMID 29878134
